IMP biosynthesis via de novo pathway in Desulfotalea psychrophila (strain LSv54 / DSM 12343)

Class: Purine metabolism

Sub-pathway: 5-amino-1-(5-phospho-D-ribosyl)imidazole from N(2)-formyl-N(1)-(5-phospho-D-ribosyl)glycinamide
Step 2 of 2: Phosphoribosylformylglycinamidine cyclo-ligase, gene purM (DP2534), UniProt Q6AK63, EC 6.3.3.1
  2-formamido-N(1)-(5-O-phospho-beta-D-ribosyl)acetamidine + ATP = 5-amino-1-(5-phospho-beta-D-ribosyl)imidazole + ADP + phosphate + H(+) [RHEA:23032]
  Location: Cytoplasm
  Evidence for the pathway: by sequence model

Sub-pathway: 5-amino-1-(5-phospho-D-ribosyl)imidazole-4-carboxamide from 5-amino-1-(5-phospho-D-ribosyl)imidazole-4-carboxylate
Step 1 of 2: Phosphoribosylaminoimidazole-succinocarboxamide synthase, gene purC (DP2502), UniProt Q6AK95, EC 6.3.2.6
  5-amino-1-(5-phospho-D-ribosyl)imidazole-4-carboxylate + L-aspartate + ATP = (2S)-2-[5-amino-1-(5-phospho-beta-D-ribosyl)imidazole-4-carboxamido]succinate + ADP + phosphate + 2 H(+) [RHEA:22628]
  Evidence for the pathway: by sequence model
